MNXR128717: exo-alpha-sialidase

Reaction: N-acetylneuraminate + beta-D-Galactosyl-1,4-N-acetyl-beta-D-glucosaminyl-1,3-beta-D- galactosyl-1,4-beta-D-glucosylceramide = alpha-N-Acetylneuraminyl-2,3-beta-D-galactosyl-1,4-N-acetyl-beta-D- glucosaminyl-1,3-beta-D-galactosyl-1,4-D-glucosylceramide + H2O
Not balanced or not checked.
Compounds:
- N-acetylneuraminate (MNXM1106046; chebi:35418), C11H18NO9, charge -1, SMILES CC(=O)N[C@H]1[C@H]([C@H](O)[C@H](O)CO)OC(O)(C(=O)[O-])C[C@@H]1O
- beta-D-Galactosyl-1,4-N-acetyl-beta-D-glucosaminyl-1,3-beta-D- galactosyl-1,4-beta-D-glucosylceramide (MNXM729631; sabiorkM:7679), C45H79N2O23*, charge 0, SMILES [*]C(=O)NC(COC1OC(CO)C(OC2OC(CO)C(O)C(OC3OC(CO)C(OC4OC(CO)C(O)C(O)C4O)C(O)C3NC(C)=O)C2O)C(O)C1O)C(O)C=CCCCCCCCCCCCCC
- alpha-N-Acetylneuraminyl-2,3-beta-D-galactosyl-1,4-N-acetyl-beta-D- glucosaminyl-1,3-beta-D-galactosyl-1,4-D-glucosylceramide (MNXM734669; sabiorkM:7689), C56H96N3O31*, charge 0, SMILES [*]C(=O)NC(COC1OC(CO)C(OC2OC(CO)C(O)C(OC3OC(CO)C(OC4OC(CO)C(O)C(OC5(C(=O)O)CC(O)C(NC(C)=O)C(C(O)C(O)CO)O5)C4O)C(O)C3NC(C)=O)C2O)C(O)C1O)C(O)C=CCCCCCCCCCCCCC
- H2O (WATER; mnx:WATER), H2O, charge 0, SMILES [H]O[H]
EC numbers: 3.2.1.18 (exo-alpha-sialidase)

The same reaction in each source database:
- SABIO-RK 13770: H2O + alpha-N-Acetylneuraminyl-2,3-beta-D-galactosyl-1,4-N-acetyl-beta-D- glucosaminyl-1,3-beta-D-galactosyl-1,4-D-glucosylceramide = N-Acetylneuraminate + Gal-beta1->4GlcNAc-beta1->3Gal-beta1->4Glc-beta1->1'Cer
